Biological function of OGT in HCC
Biological Functions and Potential Therapeutic Significance of O-GlcNAcylation in Hepatic Cellular Stress and Liver Diseases. Zun Mao, et al. Cells. 2024 May;13(10). PMC11119800, F5

The biological function of OGT in HCC. (1) AGER enhances the O-GlcNAcylation modification of the proto-oncoprotein c-Jun, promoting HCC occurrence. However, the activation of ferroptosis forms a negative feedback pathway to inhibit the O-GlcNAcylation of c-Jun. The O-GlcNAcylation modification of YAP, eIF4E, and PGC1α promotes HCC progression. (2) The O-GlcNAcylation of ACSL4 activates the mTOR pathway to promote HCC proliferation. With the involvement of UAP1, O-GlcNAcylation modification occurs in β-catenin to promote HCC proliferation but increases the expression of the oncogene miR-483-3p and inhibits TP53-dependent cell apoptosis. SIX1 and F6P under the Warburg effect regulate the HBP pathway and increase the expression of related oncogenes, promoting HCC proliferation. After O-GlcNAcylation modification, the CDK inhibitors p21 and p27 lose the inhibitory activity on CDKs, promoting HCC proliferation. HG affects OGT activity and O-GlcNAcylation. OGT promotes ER stress induced by FARS and activates the JNK-related signaling pathway to promote HCC proliferation. RIPK3 inhibits the cleavage of caspase-8, JNK activation, and HCC proliferation, while RIPK3 is modified by O-GlcNAcylation. O-GlcNAc modification affects the expression of Sp1, SREBP1, and other genes to promote HCC proliferation, which is related to the accumulation of LD. (3) The downregulation of E-cadherin is a hallmark of cancer metastasis. O-GlcNAcylation of FOXA2 can reduce the transcription of E-cadherin and promote HCC metastasis after the same result of KAT5 and O-GlcNAcylation modification. miR-24-1 restricts OGT, but CAV1 can reduce the expression of RUNX2, lead to decreased miR24 transcription, relieve OGT restriction, and promote HCC metastasis

Automatic matches of the figure's words to Homo sapiens gene names (unchecked): EIF4E, AGER, CBS, MTOR, CTNNB1, OGT, RANBP2, RUNX2, FOXA2, KAT5, CDH1, MMP14, MMP9, RIPK3
